kuwanon G
Mus musculus, Comparative Toxicogenomics Database, MeSH C095194

Kuwanon G results in increased expression of protein:
- Abcb1b, Abcg1, Nr1h3 (PMID 29355567)

Kuwanon G results in increased expression of mRNA:
- Abcb1b, Abcg1 (PMID 29355567)

Interactions in context:
- geranylgeranyl pyrophosphate inhibits the reaction [kuwanon G results in increased expression of ABCB1 protein] (PMID 29355567)
- geranylgeranyl pyrophosphate inhibits the reaction [kuwanon G results in increased expression of ABCG1 protein] (PMID 29355567)
- kuwanon G inhibits the reaction [[APOE gene mutant form results in increased susceptibility to Dietary Fats] which results in increased expression of and results in increased secretion of IFNG protein] (PMID 29355567)
- kuwanon G inhibits the reaction [[APOE gene mutant form results in increased susceptibility to Dietary Fats] which results in increased expression of and results in increased secretion of IL1B protein] (PMID 29355567)
- kuwanon G inhibits the reaction [[APOE gene mutant form results in increased susceptibility to Dietary Fats] which results in increased expression of and results in increased secretion of IL6 protein] (PMID 29355567)
- kuwanon G inhibits the reaction [[APOE gene mutant form results in increased susceptibility to Dietary Fats] which results in increased expression of and results in increased secretion of TNF protein] (PMID 29355567)
- kuwanon G inhibits the reaction [[APOE gene mutant form results in increased susceptibility to Dietary Fats] which results in increased uptake of Lipids] (PMID 29355567)
- kuwanon G inhibits the reaction [GRP protein binds to GRPR protein] (PMID 7646517)
- kuwanon G binds to and results in decreased activity of GRPR protein (PMID 7646517)
- kuwanon G inhibits the reaction [malondialdehyde-low density lipoprotein, human results in increased expression of IFNG mRNA] (PMID 29355567)
- kuwanon G inhibits the reaction [malondialdehyde-low density lipoprotein, human results in increased expression of IL1B mRNA] (PMID 29355567)
- kuwanon G inhibits the reaction [malondialdehyde-low density lipoprotein, human results in increased expression of IL6 mRNA] (PMID 29355567)
- kuwanon G inhibits the reaction [malondialdehyde-low density lipoprotein, human results in decreased expression of NFKBIA protein] (PMID 29355567)
- kuwanon G inhibits the reaction [malondialdehyde-low density lipoprotein, human results in increased phosphorylation of RELA protein] (PMID 29355567)
- kuwanon G inhibits the reaction [malondialdehyde-low density lipoprotein, human results in increased expression of TNF mRNA] (PMID 29355567)

Effects on cell and tissue processes:
- kuwanon G results in decreased cellular response to oxidised low-density lipoprotein particle stimulus, in RAW 264.7 Cells (PMID 29355567)
- kuwanon G inhibits the reaction [[APOE gene mutant form results in increased susceptibility to Dietary Fats] which results in decreased cholesterol homeostasis], in Serum (PMID 29355567)
- kuwanon G inhibits the reaction [[APOE gene mutant form results in increased susceptibility to Dietary Fats] which results in increased macrophage chemotaxis], in Sinus of Valsalva (PMID 29355567)
- kuwanon G results in increased negative regulation of I-kappaB kinase/NF-kappaB signaling, in RAW 264.7 Cells (PMID 29355567)
- geranylgeranyl pyrophosphate inhibits the reaction [kuwanon G inhibits the reaction [malondialdehyde-low density lipoprotein, human results in increased positive regulation of lipid transport]], in RAW 264.7 Cells (PMID 29355567)
- kuwanon G inhibits the reaction [malondialdehyde-low density lipoprotein, human results in increased positive regulation of lipid transport], in Peritoneal Cavity, Macrophages, Cells, Cultured (PMID 29355567)
- kuwanon G inhibits the reaction [malondialdehyde-low density lipoprotein, human results in increased positive regulation of lipid transport], in RAW 264.7 Cells (PMID 29355567)
- kuwanon G inhibits the reaction [[malondialdehyde-low density lipoprotein, human results in increased positive regulation of lipid transport] which results in increased uptake of Cholesterol], in RAW 264.7 Cells (PMID 29355567)
- kuwanon G inhibits the reaction [malondialdehyde-low density lipoprotein, human results in increased positive regulation of macrophage derived foam cell differentiation], in RAW 264.7 Cells (PMID 29355567)
- kuwanon G inhibits the reaction [malondialdehyde-low density lipoprotein, human results in increased positive regulation of macrophage derived foam cell differentiation], in Peritoneal Cavity, Macrophages, Cells, Cultured (PMID 29355567)
- kuwanon G affects response to nutrient levels, in Cardiovascular System (PMID 29355567)
- [kuwanon G affects response to nutrient levels] which results in decreased susceptibility to Dietary Fats, in Cardiovascular System (PMID 29355567)
